MNXR187471: reaction in the MetaNetX namespace

Reaction: NADH (MNXM10) + H(+) (MNXM1) + L-erythro-7,8-dihydrobiopterin (MNXM723641) = (6R)-L-erythro-5,6,7,8-tetrahydrobiopterin (MNXM1364259) + NAD(+) (MNXM8)
Mass and charge balanced.
Compounds:
- NADH (MNXM10; chebi:57945), C21H27N7O14P2, charge -2, SMILES NC(=O)C1=CN([C@@H]2O[C@H](COP(=O)([O-])OP(=O)([O-])OC[C@H]3O[C@@H](N4C=NC5=C4N=CN=C5N)[C@H](O)[C@@H]3O)[C@@H](O)[C@H]2O)C=CC1
- H(+) (MNXM1; mnx:PROTON), H, charge 1, SMILES [H+]
- L-erythro-7,8-dihydrobiopterin (MNXM723641; chebi:43029), C9H13N5O3, charge 0, SMILES C[C@H](O)[C@H](O)C1=NC2=C(NC1)NC(N)=NC2=O
- (6R)-L-erythro-5,6,7,8-tetrahydrobiopterin (MNXM1364259; chebi:59560), C9H15N5O3, charge 0, SMILES C[C@H](O)[C@H](O)[C@H]1CNC2=C(N1)C(=O)NC(N)=N2
- NAD(+) (MNXM8; chebi:57540), C21H26N7O14P2, charge -1, SMILES NC(=O)C1=CC=C[N+]([C@@H]2O[C@H](COP(=O)([O-])OP(=O)([O-])OC[C@H]3O[C@@H](N4C=NC5=C4N=CN=C5N)[C@H](O)[C@@H]3O)[C@@H](O)[C@H]2O)=C1

The same reaction in each source database:
- ModelSEED rxn47488: NAD + Tetrahydrobiopterin = NADH + H+ + 7,8-Dihydrobiopterin
